Enzyme: mogroside IE synthase
EC 2.4.1.350
Class: Transferases > Glycosyltransferases > Hexosyltransferases
Systematic name: UDP-alpha-D-glucose:mogrol 3-O-glucosyltransferase
Also called: UGT74AC1; mogrol C-3 hydroxyl glycosyltransferase

Reaction
  UDP-alpha-D-glucose + mogrol = mogroside IE + UDP

Reactions in KEGG
  UDP-glucose + Mogrol <=> Mogroside IE + UDP (R11939)

Substrates
  UDP-alpha-D-glucose; mogrol

Products
  mogroside IE; UDP

Comment
  Isolated from the plant Siraitia grosvenorii (monk fruit).

Orthologs
  mogroside IE synthase (UGT74AC1, K22426)

History
  EC 2.4.1.350 created 2017

References
  Dai L et al. Functional Characterization of Cucurbitadienol Synthase and Triterpene Glycosyltransferase Involved in Biosynthesis of Mogrosides from Siraitia grosvenorii. Plant Cell Physiol 56:1172-82 (2015) PMID:25759326
